Pathway figure: Novel molecular pathways in Gorham disease: Implications for treatment
Paper: Novel molecular pathways in Gorham disease: Implications for treatment. Jeroen Hagendoorn, et al. Pediatr Blood Cancer. ;61(3):401-406. PMC4123459, F1
Text mining of the figure suggests these Mus musculus genes: Ifna, Lyve1, ras, Mtor

Caption: Lymphatic endothelial cell (LEC) markers shown to be variably expressed in Gorham tissues include cluster of differentiation (CD)-31 protein, lymphatic vessel endothelial hyaluronan receptor (LYVE)-1, and CD105. Growth factors stimulating (black arrows) LEC proliferation and macrophage activation in Gorham disease are shown (blue boxes) and include vascular endothelial growth factor (VEGF; though it may not have a direct effect on LECs in Gorham disease (dashed arrows)), VEGF-C, platelet-derived growth factor (PDGF)-BB, and basic fibroblast growth factor (bFGF). Binding of these ligands to their receptors—VEGF-receptor (R)-2, VEGFR-3, PDGFR-β, and FGFR—will trigger downstream signaling. Clinical inhibitors (orange boxes, red barred lines) of LEC surface receptor proteins and their ligands shown to affect disease progression in Gorham disease include humanized monoclonal antibody bevacizumab, thalidomide and interferon (IFN)-alpha. Imatinib mesylate (imatinib) inhibits signaling through the tyrosine kinase domain of PDGFR-β. Small molecule tyrosine kinase inhibitors (smTKI) that are now in development and in clinical trials may be able to block signaling through the tyrosine kinase domains of activated receptors or their downstream effectors. One promising agent—sirolimus—blocks the mTOR pathway, which is activated through the PI3K/Akt and Ras/Raf signaling pathways. However, there are many other signaling targets that may present potential therapeutic opportunities in Gorham disease. Radiation therapy also halts progression in Gorham disease (in part) by inhibiting LEC proliferation. Bisphosphonates inhibit increased osteoclast activity and the ensuing bone resorption.
